MNXR164589: reaction in the MetaNetX namespace

Reaction: NADH (MNXM10) + 4beta-hydroxymethyl-4alpha-methyl-5alpha-cholest-7-en-3beta-ol (MNXM1370955) + H(+) (MNXM1) + O2 (MNXM735438) = 3beta-hydroxy-4alpha-methyl-5alpha-cholest-7-ene-4beta-carbaldehyde (MNXM819205) + NAD(+) (MNXM8) + 2 H2O (WATER)
Mass and charge balanced.
Compounds:
- NADH (MNXM10; chebi:57945), C21H27N7O14P2, charge -2, SMILES NC(=O)C1=CN([C@@H]2O[C@H](COP(=O)([O-])OP(=O)([O-])OC[C@H]3O[C@@H](N4C=NC5=C4N=CN=C5N)[C@H](O)[C@@H]3O)[C@@H](O)[C@H]2O)C=CC1
- 4beta-hydroxymethyl-4alpha-methyl-5alpha-cholest-7-en-3beta-ol (MNXM1370955; chebi:15717), C29H50O2, charge 0, SMILES CC(C)CCC[C@@H](C)[C@H]1CC[C@H]2C3=CC[C@@H]4[C@](C)(CC[C@H](O)[C@]4(C)CO)[C@H]3CC[C@]12C
- H(+) (MNXM1; mnx:PROTON), H, charge 1, SMILES [H+]
- O2 (MNXM735438; chebi:15379), O2, charge 0, SMILES O=O
- 3beta-hydroxy-4alpha-methyl-5alpha-cholest-7-ene-4beta-carbaldehyde (MNXM819205; metacycM:CPD-21723), C29H48O2, charge 0, SMILES CC(C)CCC[C@@H](C)[C@H]1CC[C@H]2C3=CC[C@H]4[C@@](C)(C=O)[C@@H](O)CC[C@]4(C)[C@H]3CC[C@]12C
- NAD(+) (MNXM8; chebi:57540), C21H26N7O14P2, charge -1, SMILES NC(=O)C1=CC=C[N+]([C@@H]2O[C@H](COP(=O)([O-])OP(=O)([O-])OC[C@H]3O[C@@H](N4C=NC5=C4N=CN=C5N)[C@H](O)[C@@H]3O)[C@@H](O)[C@H]2O)=C1
- H2O (WATER; mnx:WATER), H2O, charge 0, SMILES [H]O[H]

The same reaction in each source database:
- MetaCyc RXN-20097: 4beta-hydroxymethyl-4alpha-methyl-5alpha-cholest-7-en-3beta-ol + NADH + dioxygen + H+ => 3beta-hydroxy-4alpha-methyl-5alpha-cholest-7-ene-4beta-carbaldehyde + NAD+ + 2 H2O
